Galactarate degradation in Escherichia coli (strain K12 / MC4100 / BW2952)

Class: Carbohydrate acid metabolism

Sub-pathway: D-glycerate from galactarate
Step 2 of 3: 5-keto-4-deoxy-D-glucarate aldolase, gene garL (BWG_2832), UniProt C4ZR38, EC 4.1.2.20
  5-dehydro-4-deoxy-D-glucarate = 2-hydroxy-3-oxopropanoate + pyruvate [RHEA:27726]
  2-dehydro-3-deoxy-D-glucarate = 2-hydroxy-3-oxopropanoate + pyruvate [RHEA:10268]
  Cofactors: Mg(2+)
  Evidence for the pathway: by sequence model
